PRPF3: pathway-derived functional interactions
Reactome functional interaction network. Organism: Homo sapiens.

- PRPF3 acts on [catalysis, shared input] ACIN1, BUD13, MFAP1, PNN, PQBP1, PRPF38A, RBMX2, RNPS1, SAP18, SNIP1, UBL5, WBP11, WBP4, ZMAT2.
- PRPF3 is functionally linked, without direction, to [same complex, shared input] ALYREF, CDC40, CHERP, DDX39B, DDX42, DDX46, DDX5, DHX15, DHX9, FUS, GTF2F1, GTF2F2, HNRNPA1, HNRNPA2B1, HNRNPA3, HNRNPC, HNRNPD, HNRNPF, HNRNPH1, HNRNPH2, HNRNPK, HNRNPL, HNRNPM, HNRNPR, HNRNPU, IK, MTREX, NCBP1, NCBP2, PCBP1, PCBP2, PHF5A, POLR2A, POLR2B, POLR2C, POLR2D, POLR2E, POLR2F, POLR2G, POLR2H, POLR2I, POLR2J, POLR2K, POLR2L, PRP4K, PRPF40A, PTBP1, PUF60, RBM10, RBM17, RBM25, RBM39, RBM5, RBMX, SF3A1, SF3A2, SF3A3, SF3B1, SF3B2, SF3B3, SF3B4, SF3B5, SF3B6, SMNDC1, SMU1, SNRNP40, SNRNP70, SNRPA, SNRPA1, SNRPB, SNRPB2, SNRPC, SNRPD1, SNRPD2, SNRPD3, SNRPE, SNRPF, SNRPG, SNRPN, SRRM1, SRRM2, SRRT, SRSF1, SRSF10, SRSF11, SRSF12, SRSF2, SRSF3, SRSF4, SRSF5, SRSF6, SRSF7, SRSF8, SRSF9, TCERG1, TRA2B, U2AF1, U2AF1L4, U2AF2, U2SURP, YBX1.
- PRPF3 is functionally linked, without direction, to [same complex] DDX23, EFTUD2, LSM2, LSM3, LSM4, LSM5, LSM6, LSM7, LSM8, PPIH, PRPF31, PRPF4, PRPF6, PRPF8, RBM42, SART1, SNRNP200, SNRNP27, SNU13, TXNL4A, USP39.
- PRPF3 is functionally linked, without direction, to [shared input] CCAR1, DNAJC8, HTATSF1, PPP1R8, SUGP1.